# BAG1-HSC70 complex

Organism: Homo sapiens
Source: CORUM
Purification: affinity chromatography technology
Reference: PMID 9305631

Subunits (2):
- BAG1 (BAG cochaperone 1): BAG family molecular chaperone regulator 1
- HSPA8 (heat shock protein family A (Hsp70) member 8): Heat shock cognate 71 kDa protein

Functions: protein folding
